# ACAT1
Organism: Homo sapiens
Identifier: P24752
Protein name: Acetyl-CoA acetyltransferase, mitochondrial

Regulation collected from pathway and interaction resources:
1. FGFR1 (Fibroblast growth factor receptor 1) activates ACAT1 [PhosphoSite, SIGNOR, Sparser, iPTMnet; PMID 27867011, 33808495]
2. FLT3 (Receptor-type tyrosine-protein kinase FLT3) activates ACAT1 [SIGNOR, iPTMnet; PMID 34289383]
3. MYC (Myc proto-oncogene protein) activates ACAT1 [SPIKE; PMID 17093053]
4. STAT1 (Signal transducer and activator of transcription 1-alpha/beta) induces transcription of ACAT1 [ExTRI, TRRUST, DoRothEA confidence D; PMID 11399774, 18000807]
5. CEBPA (CCAAT/enhancer-binding protein alpha) induces transcription of ACAT1 [ExTRI, NTNU.Curated; PMID 23564383]
6. NR3C1 (Glucocorticoid receptor) induces transcription of ACAT1 [ExTRI, NTNU.Curated; PMID 15353128]
7. PPARG (Peroxisome proliferator-activated receptor gamma) induces transcription of ACAT1 [TRRUST, DoRothEA confidence D; PMID 19049899]
8. hsa-miR-21 targets the mRNA of ACAT1 [miRTarBase; PMID 34985712]
9. hsa-miR-9 targets the mRNA of ACAT1 [miRTarBase; PMID 24028971]
10. Phosphorylation at Tyr407 by FGFR1 [PhosphoSite, SIGNOR, Sparser; PMID 27867011, 33808495]; FLT3 [SIGNOR; PMID 34289383]

Intercellular roles and location: intracellular, receptor